Reaction: sphinganine + Fatty acid = Dihydroceramide + H2O
Not balanced or not checked.
Compounds:
- sphinganine (MNXM733692; chebi:57817), C18H40NO2, charge 1, SMILES CCCCCCCCCCCCCCC[C@@H](O)[C@@H]([NH3+])CO
- Fatty acid (MNXM739622; seedM:cpd19000), CHO2*, charge 0, SMILES [*]C(=O)O[H]
- Dihydroceramide (MNXM738867; seedM:cpd08908), C19H38NO3*, charge 0, SMILES [*]C(=O)N[C@@H](CO)[C@H](O)CCCCCCCCCCCCCCC
- H2O (WATER; mnx:WATER), H2O, charge 0, SMILES [H]O[H]

The same reaction in each source database:
- ModelSEED: H2O + Dihydroceramide = Sphinganine + Fatty acid

Names: N-acylsphingosine amidohydrolase

Source identifiers: ModelSEED rxn39729
MetaNetX MNXR183150
